Candidate Homo sapiens genes, from OCR of the figure and alias matching: ATF6, STAT3, MTOR, ATF4, BAX

Caption: Mechanisms of action of carnosol against TNBC. Carnosol inhibits the cellular proliferation of TNBC by blocking the cell cycle at G2 phase via the upregulation of the cyclin-dependent kinase inhibitor p21. Carnosol stimulates ROS generation, leading to the activation of p38MAPK. Activated p38MAPK induces ER stress and activates the unfolded protein response (UPR) response pathway sensors IRE1α and ATF-6. Consequently, proteins such as mTOR, p300, PCAF, and STAT3 are targeted for proteasome degradation. The degradation of mTOR leads to the induction of excessive autophagy, which ultimately triggers autophagy-dependent cell death. ROS also activates, through a p38-independent mechanism, the PERK-ATF4-CHOP sensor, which might contribute to the activation of the intrinsic apoptosis pathway by inducing pro-apoptotic genes and downregulating the anti-apoptotic protein Bcl-2. CHOP could also contribute to the activation of the extrinsic pathway by upregulating the expression of death receptors. Excessive generation of ROS by prolonged exposure to carnosol leads to oxidative DNA damage that could also contribute to the activation of the programmed cell death pathways. Carnosol could also suppress TNBC migration and invasion through inhibition of the STAT3 pathway, leading to downregulation of MMP-9. Inhibition of the STAT3 pathway involves the targeting of STAT3 protein to proteasome degradation by the ROS-p38MAPK-ER stress cascade. Carnosol-mediated downregulation of p300 and PCAF protein levels, along with the resulting histone hypoacetylation, might also contribute to the inhibition of tumor growth and metastasis in triple-negative breast cancer.
Paper: Targeting Triple-Negative Breast Cancer by the Phytopolyphenol Carnosol: ROS-Dependent Mechanisms. Halima Alsamri, et al. Antioxidants (Basel). 2023 Jul;12(7):1349. PMC10376170, F2
Pathway figure: Targeting Triple-Negative Breast Cancer by the Phytopolyphenol Carnosol: ROS-Dependent Mechanisms
